Telomestatin
KEGG compound C12040

## Properties
  Formula: C26H14N8O7S
  Exact mass: 582.0706
  Mol weight: 582.5038

## Cross-references
  PubChem: 14195
  ChEBI: 29689
  KNApSAcK: C00029080
  NIKKAJI: J1.517.410B
